AR-KAT5 complex
Homo sapiens, CORUM

KAT5 (Tip60) interacts specifically with the ligand binding domain of the androgen receptor (AR) and enhances AR-mediated transcription by acetylating histones as well as the AR. Acetylation of AR lysine residues in the AR-hinge region by Tip60 is a requisite for Tip60- mediated coactivation of the AR (PMID: 17940184).

Synonyms: AR-TIP60 complex
Functions: nucleus; response to testosterone; positive regulation of DNA-templated transcription; cellular response to steroid hormone stimulus
Drugs: Using a liquid LacZ assay, it was shown that the (non-FAD approved drug) DHT increases the formation of the AR-KAT5 complex (PMID: 11591700).
Cell line: in vitro; yeast
Purification: two hybrid; coimmunoprecipitation
Reference: PMID 10364196

Subunits (2):
- AR (androgen receptor): Androgen receptor
- KAT5 (lysine acetyltransferase 5): Histone acetyltransferase KAT5
